An enzyme

The enzyme described above: Transferred to 7.2.4.3
EC 4.1.1.41
Class: Lyases > Carbon-carbon lyases > Carboxy-lyases

[Comment]
* Transferred entry: (S)-methylmalonyl-CoA decarboxylase. Now EC 7.2.4.3, (S)-methylmalonyl-CoA decarboxylase

[History]
* EC 4.1.1.41 created 1972, modified 1983, modified 1986, deleted 2018
